Pathway: protoporphyrin-IX biosynthesis
Organism: Syntrophus aciditrophicus (strain SB)

Class: Porphyrin-containing compound metabolism

Sub-pathway: 5-aminolevulinate from L-glutamyl-tRNA(Glu)
Step 1 of 2: Glutamyl-tRNA reductase, gene hemA (SYNAS_05720), UniProt Q2LQU3, EC 1.2.1.70
  (S)-4-amino-5-oxopentanoate + tRNA(Glu) + NADP(+) = L-glutamyl-tRNA(Glu) + NADPH + H(+) [RHEA:12344]
  Evidence for the pathway: by sequence model
Step 2 of 2: Glutamate-1-semialdehyde 2,1-aminomutase, gene hemL (SYNAS_23480), UniProt Q2LVW6, EC 5.4.3.8
  (S)-4-amino-5-oxopentanoate = 5-aminolevulinate [RHEA:14265]
  Cofactors: pyridoxal 5'-phosphate
  Location: Cytoplasm
  Evidence for the pathway: by sequence model

Sub-pathway: coproporphyrinogen-III from 5-aminolevulinate
Step 2 of 4: Porphobilinogen deaminase, gene hemC (SYNAS_05730), UniProt Q2LQU2, EC 2.5.1.61
  4 porphobilinogen + H2O = hydroxymethylbilane + 4 NH4(+) [RHEA:13185]
  Cofactors: dipyrromethane
  Evidence for the pathway: by sequence model
